MNXR183594: reaction in the MetaNetX namespace

Reaction: CDP-choline + Alcohol = CMP
Not balanced or not checked.
EC numbers: 2.7.1.M15

The same reaction in each source database:
- ModelSEED rxn40648: Alcohol + CDPcholine = CMP + H+
